Propranolol
Homo sapiens, Comparative Toxicogenomics Database, MeSH D011433

Propranolol results in decreased expression of protein:
- ANGPT2, BCL2, MKI67, TEK (PMID 31838054)
- MMP2, MMP9, PTGS2, VEGFA (PMID 20424515)
- DLL4, NOTCH1 (PMID 30130526)
- AGT (PMID 14627)
- GRK2 (PMID 9788834)
- INS (PMID 3019152)
- REN (PMID 200433)

Propranolol results in decreased expression of mRNA:
- MMP2, MMP9, PTGS2, VEGFA (PMID 20424515)
- ANGPT2, TEK (PMID 31838054)
- ADRB2 (PMID 15603589)

Propranolol results in increased activity of protein:
- CASP3, CASP7 (PMID 22700542)
- ADRB1 (PMID 12761341)
- NR1I2 (PMID 28259787)
- ODC1 (PMID 2286747)

Propranolol results in decreased expression of:
- MMP2, MMP9, PTGS2 (PMID 21042766)

Propranolol results in increased expression of mRNA:
- ABCB1 (PMID 15276086)
- KCNJ3 (PMID 15603589)

Propranolol binds to protein:
- ADRB1, ADRB2 (PMID 10372227)

Propranolol results in increased cleavage of protein:
- CASP3, CASP9 (PMID 19106745)

Propranolol results in decreased activity of protein:
- KCNH2 (PMID 16314852)
- REN (PMID 1103606)

Propranolol results in decreased secretion of protein:
- MMP2, MMP9 (PMID 20424515)

Propranolol results in decreased phosphorylation of protein:
- AKT1 (PMID 30130526)

Propranolol affects the localization of protein:
- ARF6 (PMID 16280360)

Propranolol results in increased expression of protein:
- BAX (PMID 31838054)

Interactions in context:
- Propranolol inhibits the reaction [ABCB1 protein results in increased transport of Digoxin] (PMID 16671962)
- ADRB1 protein polymorphism affects the susceptibility to Propranolol (PMID 14502278)
- Propranolol binds to and results in decreased activity of ADRB1 protein (PMID 10952688, 14730417, 15627480)
- [Propranolol binds to and results in decreased activity of ADRB1 protein] which results in decreased abundance of Cyclic AMP (PMID 14730417)
- [Propranolol co-treated with ADRB1] results in increased abundance of Cyclic AMP (PMID 12761341)
- Propranolol inhibits the reaction [Alprenolol promotes the reaction [ADRB1 protein results in increased phosphorylation of EGFR protein]] (PMID 18787115)
- Propranolol inhibits the reaction [Alprenolol promotes the reaction [ADRB1 protein results in increased uptake of EGFR protein]] (PMID 18787115)
- Propranolol inhibits the reaction [Carvedilol promotes the reaction [ADRB1 protein results in increased phosphorylation of EGFR protein]] (PMID 18787115)
- Propranolol inhibits the reaction [Carvedilol promotes the reaction [ADRB1 protein results in increased uptake of EGFR protein]] (PMID 18787115)
- Propranolol inhibits the reaction [[CGP 12177 binds to ADRB1 protein] which results in increased abundance of Cyclic AMP] (PMID 15060759)
- Propranolol inhibits the reaction [CGP 12177 results in increased activity of ADRB1 protein] (PMID 12761341)
- Propranolol inhibits the reaction [cyanopindolol binds to ADRB1 protein] (PMID 14730417)
- Propranolol inhibits the reaction [Dobutamine promotes the reaction [ADRB1 protein results in increased phosphorylation of EGFR protein]] (PMID 18787115)
- Propranolol inhibits the reaction [Dobutamine promotes the reaction [ADRB1 protein results in increased uptake of EGFR protein]] (PMID 18787115)
- Propranolol inhibits the reaction [Epinephrine results in increased activity of ADRB1 protein] (PMID 30155694)
- Propranolol inhibits the reaction [Isoproterenol results in increased activity of ADRB1 protein] (PMID 12761341)
- Propranolol inhibits the reaction [Norepinephrine binds to and results in increased activity of ADRB1 protein] (PMID 17200720)
- [Propranolol binds to ADRB2 protein] which results in decreased abundance of Cyclic AMP (PMID 17925438)
- [Propranolol binds to ADRB2 protein] which results in increased phosphorylation of MAPK1 protein (PMID 17925438)
- [Propranolol binds to ADRB2 protein] which results in increased phosphorylation of MAPK3 protein (PMID 17925438)
- Propranolol binds to and results in decreased activity of ADRB2 protein (PMID 10952688, 14730417, 6141285)
- [Propranolol binds to and results in decreased activity of ADRB2 protein] which results in decreased abundance of Cyclic AMP (PMID 14730417)
- [Propranolol co-treated with ADRB2 protein] results in increased expression of GNAS protein (PMID 10455254)
- [Propranolol co-treated with ADRB2 protein] results in increased expression of GRK2 protein (PMID 10455254)
- Propranolol inhibits the reaction [Albuterol binds to and results in increased activity of ADRB2 protein] (PMID 12920204)
- Propranolol inhibits the reaction [[Albuterol binds to and results in increased activity of ADRB2 protein] which results in increased abundance of Cyclic AMP] (PMID 10952688, 12920204)
- Propranolol inhibits the reaction [Carvedilol promotes the reaction [ADRB2 protein binds to ARRB2 protein]] (PMID 17925438)
- Propranolol inhibits the reaction [Carvedilol results in increased phosphorylation of ADRB2 protein] (PMID 17925438)
- Propranolol inhibits the reaction [cyanopindolol binds to ADRB2 protein] (PMID 14730417)
- Propranolol inhibits the reaction [Epinephrine binds to and results in increased activity of ADRB2 protein] (PMID 12920204)
- Propranolol inhibits the reaction [[Epinephrine binds to and results in increased activity of ADRB2 protein] which results in increased abundance of Cyclic AMP] (PMID 12920204)
- Propranolol inhibits the reaction [Epinephrine results in increased activity of ADRB2 protein] (PMID 30155694)
- Propranolol inhibits the reaction [Isoproterenol binds to and results in increased activity of ADRB2 protein] (PMID 12920204)
- Propranolol inhibits the reaction [[Isoproterenol binds to and results in increased activity of ADRB2 protein] which results in increased abundance of Cyclic AMP] (PMID 12920204)
- Propranolol inhibits the reaction [Norepinephrine binds to ADRB2 protein] (PMID 24929186)
- Propranolol inhibits the reaction [Terbutaline binds to and results in increased activity of ADRB2 protein] (PMID 12920204)
- Propranolol inhibits the reaction [[Terbutaline binds to and results in increased activity of ADRB2 protein] which results in increased abundance of Cyclic AMP] (PMID 12920204)
- Propranolol inhibits the reaction [cyanopindolol binds to ADRB3 protein] (PMID 14730417)
- Propranolol inhibits the reaction [Isoproterenol results in increased expression of AGT protein] (PMID 1653766)
- Propranolol inhibits the reaction [REN protein results in increased cleavage of AGT protein] (PMID 7104148)
- ANGPT2 protein inhibits the reaction [Propranolol results in decreased phosphorylation of AKT1 protein] (PMID 31838054)
- 1-oleoyl-2-acetoyl-sn-glycerol inhibits the reaction [Propranolol inhibits the reaction [Calcimycin results in increased activity of and results in increased localization of ALOX5 protein]] (PMID 18218859)
- Propranolol inhibits the reaction [Calcimycin results in increased activity of and results in increased localization of ALOX5 protein] (PMID 18218859)
- ANGPT2 protein inhibits the reaction [Propranolol results in decreased expression of BCL2 protein] (PMID 31838054)
- ANGPT2 protein inhibits the reaction [Propranolol results in decreased expression of MKI67 protein] (PMID 31838054)
- ANGPT2 protein inhibits the reaction [Propranolol results in increased expression of BAX protein] (PMID 31838054)
- Palmitic Acid promotes the reaction [Propranolol results in increased activity of CASP3 protein] (PMID 22700542)
- Propranolol inhibits the reaction [Epinephrine inhibits the reaction [lipopolysaccharide, Escherichia coli O111 B4 results in increased expression of CCL3 protein]] (PMID 12538206)
- Propranolol promotes the reaction [Benzo(a)pyrene results in increased expression of CYP1A1 mRNA] (PMID 15627480)
- CYP1A2 protein affects the metabolism of Propranolol (PMID 15286053)
- Propranolol inhibits the reaction [Benzo(a)pyrene results in increased expression of CYP1B1 mRNA] (PMID 22167199)
- CYP2C19 protein affects the metabolism of Propranolol (PMID 15286053)
- CYP2C19 protein results in increased oxidation of Propranolol (PMID 19853591)
- CYP2C9 protein results in increased oxidation of Propranolol (PMID 19853591)
- CYP2D6 protein affects the metabolism of Propranolol (PMID 15286053)
- CYP2D6 protein results in increased metabolism of Propranolol (PMID 12464242, 21184751)
- CYP2D6 protein results in increased oxidation of Propranolol (PMID 19853591)
- CYP3A4 protein results in increased oxidation of Propranolol (PMID 19853591)
- DLL4 protein inhibits the reaction [Propranolol results in decreased expression of MMP2 protein] (PMID 30130526)
- DLL4 protein inhibits the reaction [Propranolol results in decreased expression of MMP9 protein] (PMID 30130526)
- FMO2 protein results in increased oxidation of Propranolol (PMID 26062974)
- [Norepinephrine co-treated with Propranolol] results in increased expression of FN1 protein (PMID 11821714)
- Propranolol inhibits the reaction [Isoproterenol results in increased expression of HMOX1 protein] (PMID 19483313)
- Propranolol inhibits the reaction [Norepinephrine results in increased expression of HMOX1 mRNA] (PMID 24929186)
- Propranolol promotes the reaction [IL1B protein results in increased expression of PTGS2 protein] (PMID 11854442)
- Propranolol inhibits the reaction [Epinephrine results in decreased expression of INS protein] (PMID 6018752)
- Propranolol results in decreased activity of [KCNH2 protein binds to KCNE2 protein] (PMID 15679475)
- Propranolol results in decreased activity of [KCNH2 protein binds to KCNH2 protein] (PMID 15679475)
- KCNJ2 gene affects the susceptibility to Propranolol (PMID 15028050)
- KCNQ1 gene affects the susceptibility to Propranolol (PMID 15028050)
- Propranolol inhibits the reaction [Isoproterenol results in decreased secretion of LEP protein] (PMID 11022189)
- Propranolol inhibits the reaction [Nicotine results in decreased phosphorylation of MAPK1 protein] (PMID 20106947)
- Propranolol inhibits the reaction [Nicotine results in increased phosphorylation of and results in increased activity of MAPK1 protein] (PMID 19903766)
- Propranolol inhibits the reaction [Nicotine results in increased phosphorylation of MAPK1 protein] (PMID 18448488)
- Propranolol inhibits the reaction [Nicotine results in decreased phosphorylation of MAPK3 protein] (PMID 20106947)
- Propranolol inhibits the reaction [Nicotine results in increased phosphorylation of and results in increased activity of MAPK3 protein] (PMID 19903766)
- Propranolol inhibits the reaction [Nicotine results in increased phosphorylation of MAPK3 protein] (PMID 18448488)
- Propranolol inhibits the reaction [Nicotine results in increased phosphorylation of MCL1 protein] (PMID 19903766)
- Propranolol inhibits the reaction [Norepinephrine results in increased expression of MMP2 mRNA] (PMID 24929186)
- Propranolol inhibits the reaction [Isoproterenol results in increased expression of MMP9 mRNA] (PMID 16574429)
- Propranolol inhibits the reaction [Norepinephrine results in increased activity of MMP9 protein] (PMID 24929186)
- Propranolol inhibits the reaction [Norepinephrine results in increased expression of MMP9 mRNA] (PMID 24929186)
- Propranolol inhibits the reaction [4-(N-methyl-N-nitrosamino)-1-(3-pyridyl)-1-butanone results in increased activity of PTGS2 protein] (PMID 18805435)
- Propranolol inhibits the reaction [Nicotine results in increased activity of PTGS2 protein] (PMID 18805435)
- Propranolol promotes the reaction [epigallocatechin gallate results in increased expression of PTGS2 protein] (PMID 15210717)
- Propranolol affects the reaction [Anesthetics, Combined results in increased activity of REN protein] (PMID 7020487)
- Propranolol affects the reaction [Nitroprusside promotes the reaction [Anesthetics, Combined results in increased activity of REN protein]] (PMID 7020487)
- Propranolol inhibits the reaction [Isoproterenol results in increased expression of REN protein] (PMID 1653766)
- Propranolol inhibits the reaction [Nitroprusside results in increased activity of REN protein] (PMID 6434220)
- Propranolol inhibits the reaction [SLC22A1 protein results in increased uptake of 1-Methyl-4-phenylpyridinium] (PMID 21641380)
- Propranolol inhibits the reaction [SLC22A2 protein results in increased uptake of 1-Methyl-4-phenylpyridinium] (PMID 19740083)
- Propranolol inhibits the reaction [SLC22A2 protein results in increased uptake of Metformin] (PMID 19740083)
- Propranolol inhibits the reaction [SLC22A3 protein results in increased uptake of 1-Methyl-4-phenylpyridinium] (PMID 21641380)
- Propranolol inhibits the reaction [SLC22A4 protein results in increased uptake of Tetraethylammonium] (PMID 21641380)
- Propranolol inhibits the reaction [SLC22A5 protein results in increased uptake of Carnitine] (PMID 21641380)
- Propranolol inhibits the reaction [SLC47A1 protein results in increased uptake of 1-Methyl-4-phenylpyridinium] (PMID 22419765)
- Propranolol inhibits the reaction [SLC47A2 protein results in increased uptake of 1-Methyl-4-phenylpyridinium] (PMID 22419765)
- Propranolol inhibits the reaction [Nicotine results in increased phosphorylation of STAT3 protein] (PMID 18448488, 20106947)
- Propranolol inhibits the reaction [Tretinoin results in increased activity of STS protein] (PMID 16178010)

Effects on cell and tissue processes:
- [sodium arsenite affects alcohol metabolic process] which results in decreased abundance of Propranolol, in Hep G2 Cells (PMID 38734222)
- ANGPT2 protein inhibits the reaction [Propranolol results in increased apoptotic process], in Endometrium, Microvessels, Endothelial Cells (PMID 31838054)
- Propranolol inhibits the reaction [Dobutamine results in increased apoptotic process], in Blood, Lymphocytes, Cells, Cultured (PMID 10987355)
- Propranolol inhibits the reaction [Dopamine results in increased apoptotic process], in Blood, Lymphocytes, Cells, Cultured (PMID 10987355)
- Propranolol inhibits the reaction [Nicotine inhibits the reaction [Cisplatin results in increased apoptotic process]], in Lung, Cell Line, Tumor (PMID 19903766)
- Propranolol inhibits the reaction [Norepinephrine results in increased apoptotic process], in Pulmonary Alveoli, Epithelial Cells, Cell Line (PMID 11504689)
- Propranolol results in increased apoptotic process, in Stomach, Cell Line, Tumor (PMID 21042766)
- Propranolol results in increased apoptotic process, in Pancreatic Ducts, Cell Line, Tumor (PMID 19106745)
- Propranolol results in increased apoptotic process, in Human Umbilical Vein Endothelial Cells (PMID 31838054)
- Propranolol results in increased apoptotic process, in Endometrium, Microvessels, Endothelial Cells (PMID 31838054)
- Propranolol inhibits the reaction [Norepinephrine results in increased calcium-mediated signaling], in Hepatic Stellate Cells, Cells, Cultured (PMID 16782692)
- Propranolol inhibits the reaction [Norepinephrine results in increased cAMP biosynthetic process], in Mammary Glands, Human, Cell Line, Tumor (PMID 24929186)
- Propranolol affects cardiac muscle cell contraction, in Induced Pluripotent Stem Cells, Myocytes, Cardiac, Cells, Cultured (PMID 30700234)
- Propranolol results in decreased cell chemotaxis, in Monocytes, Cells, Cultured (PMID 11132397)
- Propranolol results in decreased cell cycle, in Stomach, Cell Line, Tumor (PMID 21042766)
- Propranolol promotes the reaction [1-Methyl-4-phenylpyridinium results in increased cell death], in Nervous System, Cell Line, Tumor (PMID 20345925)
- DLL4 protein inhibits the reaction [Propranolol results in decreased cell growth], in Endothelial Cells, Tumor Cells, Cultured (PMID 30130526)
- Propranolol results in decreased cell growth, in Endothelial Cells, Tumor Cells, Cultured (PMID 30130526)
- DLL4 protein inhibits the reaction [Propranolol results in decreased cell migration], in Endothelial Cells, Tumor Cells, Cultured (PMID 30130526)
- Propranolol results in decreased cell migration, in Endothelial Cells, Tumor Cells, Cultured (PMID 30130526)
- ANGPT2 protein inhibits the reaction [Propranolol results in decreased cell population proliferation], in Endometrium, Microvessels, Endothelial Cells (PMID 31838054)
- DLL4 protein inhibits the reaction [Propranolol results in decreased cell population proliferation], in Endothelial Cells, Tumor Cells, Cultured (PMID 30130526)
- Propranolol inhibits the reaction [4-(N-methyl-N-nitrosamino)-1-(3-pyridyl)-1-butanone results in increased cell population proliferation], in Stomach, Cell Line, Tumor (PMID 18805435)
- Propranolol inhibits the reaction [Nicotine results in increased cell population proliferation], in Stomach, Cell Line, Tumor (PMID 18805435)
- Propranolol results in decreased cell population proliferation, in Stomach, Cell Line, Tumor (PMID 21042766)
- Propranolol results in decreased cell population proliferation, in Pancreatic Ducts, Cell Line, Tumor (PMID 19106745)
- Propranolol results in decreased cell population proliferation, in Endothelial Cells, Tumor Cells, Cultured (PMID 30130526)
- Propranolol results in decreased cell population proliferation, in Human Umbilical Vein Endothelial Cells (PMID 31838054)
- Propranolol results in decreased cell population proliferation, in Endometrium, Microvessels, Endothelial Cells (PMID 31838054)
- Propranolol promotes the reaction [Oxidopamine results in decreased cellular metabolic process], in Neurons, Cell Line, Tumor (PMID 31247335)
- Propranolol results in decreased cellular metabolic process, in Neurons, Cell Line, Tumor (PMID 31247335)
- Propranolol results in decreased cellular response to toxic substance (PMID 9542480)
- Propranolol inhibits the reaction [Isoproterenol results in increased DNA catabolic process], in Leukocytes, Mononuclear (PMID 29438734)
- Propranolol affects glutathione metabolic process, in Hepatocytes, Cell Line, Tumor (PMID 26921665)
- [Propranolol affects glutathione metabolic process] which results in decreased abundance of Glutathione, in Hepatocytes, Cell Line, Tumor (PMID 26921665)
- Propranolol results in decreased heart contraction, in Pluripotent Stem Cells, Myocytes, Cardiac (PMID 31533062)
- Propranolol inhibits the reaction [Isoproterenol results in decreased histamine secretion mediated by immunoglobulin], in Lung, Mast Cells, Cells, Cultured (PMID 2459368)
- Propranolol inhibits the reaction [Halothane results in increased lipid catabolic process], in Adipose Tissue (PMID 184721)
- Propranolol inhibits the reaction [Isoproterenol results in increased lipid catabolic process], in Adipose Tissue (PMID 3598394)
- Propranolol inhibits the reaction [Nicotine results in increased lipid catabolic process], in Adipose Tissue (PMID 11477508)
- Propranolol results in decreased lipid catabolic process, in Leg (PMID 2318026)
- Propranolol inhibits the reaction [Epinephrine results in increased micronucleus organization], in HL-60 Cells (PMID 32305330)
- DLL4 protein inhibits the reaction [Propranolol results in increased negative regulation of mitotic cell cycle], in Endothelial Cells, Tumor Cells, Cultured (PMID 30130526)
- Propranolol results in increased negative regulation of mitotic cell cycle, in Endothelial Cells, Tumor Cells, Cultured (PMID 30130526)
- Propranolol results in increased organelle fusion, in Hep G2 Cells, Lipid Droplets (PMID 30547786)
- Propranolol results in decreased positive regulation of ATP biosynthetic process, in Hepatocytes, Cell Line, Tumor (PMID 26921665)
- Propranolol results in increased positive regulation of cell death, in Hepatocytes, Cells, Cultured (PMID 22524704)
- Propranolol results in increased positive regulation of cell death, in Hep G2 Cells (PMID 22524704)
- Propranolol inhibits the reaction [Norepinephrine results in increased positive regulation of ERK1 and ERK2 cascade], in Mammary Glands, Human, Cell Line, Tumor (PMID 24929186)
- Propranolol results in decreased positive regulation of mitochondrial membrane potential, in Hepatocytes, Cell Line, Tumor (PMID 26921665)
- Propranolol inhibits the reaction [Norepinephrine results in increased positive regulation of p38MAPK cascade], in Mammary Glands, Human, Cell Line, Tumor (PMID 24929186)
- Propranolol inhibits the reaction [Epinephrine results in increased positive regulation of reactive oxygen species biosynthetic process], in Mammary Glands, Human, Cell Line, Tumor (PMID 24929186)
- Propranolol inhibits the reaction [Norepinephrine results in increased positive regulation of reactive oxygen species biosynthetic process], in Mammary Glands, Human, Cell Line, Tumor (PMID 24929186)
- Propranolol results in increased positive regulation of reactive oxygen species biosynthetic process, in Hepatocytes, Cell Line, Tumor (PMID 26921665)
- Propranolol inhibits the reaction [Isoproterenol results in decreased positive regulation of urine volume], in Urinary Tract (PMID 2127)
- [Hydralazine co-treated with Propranolol] results in decreased regulation of blood pressure, in Cardiovascular System (PMID 3777700, 653302)
- [Hydrochlorothiazide co-treated with Propranolol] results in decreased regulation of blood pressure, in Cardiovascular System (PMID 2574640)
- [Indapamide co-treated with Propranolol] results in decreased regulation of blood pressure, in Cardiovascular System (PMID 2184654)
- [Methyldopa co-treated with Hydralazine co-treated with Furosemide co-treated with Metolazone co-treated with Propranolol] results in decreased regulation of blood pressure, in Cardiovascular System (PMID 635611)
- [Nifedipine co-treated with Propranolol] results in decreased regulation of blood pressure, in Blood Vessels (PMID 6803871)
- [Nisoldipine co-treated with Propranolol] results in decreased regulation of blood pressure, in Blood Vessels (PMID 2826066)
- [Nitroglycerin co-treated with Propranolol] results in decreased regulation of blood pressure, in Cardiovascular System (PMID 409604)
- Octreotide promotes the reaction [Propranolol results in decreased regulation of blood pressure], in Portal Vein (PMID 17608776)
- Propranolol affects regulation of blood pressure, in Cardiovascular System (PMID 101223, 113217)
- [Propranolol co-treated with captopril, hydrochlorothiazide drug combination] results in decreased regulation of blood pressure, in Cardiovascular System (PMID 6263204)
- [Propranolol co-treated with Spironolactone] results in decreased regulation of blood pressure, in Cardiovascular System (PMID 764929)
- Propranolol inhibits the reaction [Dopamine results in increased regulation of blood pressure], in Blood Vessels (PMID 8532072)
- Propranolol inhibits the reaction [Epinephrine affects regulation of blood pressure], in Cardiovascular System (PMID 6018752)
- Propranolol inhibits the reaction [Isoproterenol results in decreased regulation of blood pressure], in Cardiovascular System (PMID 2127, 2857602)
- Propranolol promotes the reaction [Deoxyepinephrine results in increased regulation of blood pressure], in Blood Vessels (PMID 8532072)
- Propranolol results in decreased regulation of blood pressure, in Arteries (PMID 2425156)
- Propranolol results in decreased regulation of blood pressure, in Cardiovascular System (PMID 10424315, 1071676, 11486156)
- Propranolol results in decreased regulation of blood pressure, in Liver, Portal System (PMID 4007042)
- Propranolol results in decreased regulation of blood pressure, in Liver, Portal Vein (PMID 6981575)
- Propranolol results in decreased regulation of blood pressure, in Blood Vessels (PMID 3319637, 3995432, 6125096)
- Propranolol results in decreased regulation of blood pressure, in Portal Vein (PMID 17608776)
- Propranolol results in increased regulation of blood pressure, in Pulmonary Artery (PMID 7449300)
- Propranolol results in increased regulation of blood pressure, in Blood Vessels (PMID 2826066)
- [Furosemide co-treated with Isoproterenol co-treated with Propranolol] results in increased regulation of heart rate, in Heart (PMID 226305)
- [Hydralazine co-treated with Propranolol] results in decreased regulation of heart rate, in Heart (PMID 653302)
- [isosorbide-5-mononitrate co-treated with Propranolol] results in decreased regulation of heart rate, in Heart (PMID 2014947)
- [Nitroglycerin co-treated with Propranolol] results in increased regulation of heart rate, in Cardiovascular System (PMID 409604)
- Propranolol affects regulation of heart rate, in Heart (PMID 2582692)
- Propranolol affects the reaction [Isoproterenol results in increased regulation of heart rate], in Heart (PMID 1316824, 436208)
- [Propranolol co-treated with Atropine] inhibits the reaction [Dronabinol results in increased regulation of heart rate], in Heart (PMID 484957)
- [Propranolol co-treated with Diltiazem] results in decreased regulation of heart rate, in Heart (PMID 2897903)
- [Propranolol co-treated with Isoproterenol] results in increased regulation of heart rate, in Heart (PMID 226305)
- [Propranolol co-treated with Nitroglycerin] affects regulation of heart rate, in Heart (PMID 102330)
- Propranolol inhibits the reaction [Deoxyepinephrine results in increased regulation of heart rate], in Heart (PMID 8532072)
- Propranolol inhibits the reaction [Dopamine results in increased regulation of heart rate], in Heart (PMID 8532072)
- Propranolol inhibits the reaction [Isoproterenol results in increased regulation of heart rate], in Heart (PMID 2127, 2570700, 2857602)
- Propranolol results in decreased regulation of heart rate, in Heart (PMID 10197489, 10424315, 1071676)
- Propranolol results in decreased regulation of heart rate, in Cardiovascular System (PMID 11871761, 2859780, 409604)
- [Propranolol co-treated with Furosemide] results in decreased renal sodium excretion, in Urine (PMID 6476994)
- [Propranolol co-treated with Triamterene] results in decreased renal sodium excretion, in Urine (PMID 6476994)
- Propranolol results in decreased response to oxidative stress, in Neutrophils (PMID 15047035)
- Propranolol results in decreased sarcomere organization, in Pluripotent Stem Cells, Myocytes, Cardiac (PMID 31533062)
- Nifedipine inhibits the reaction [Propranolol results in increased vasoconstriction], in Blood Vessels (PMID 3966396)
- Propranolol inhibits the reaction [benazeprilat results in decreased vasoconstriction], in Forearm, Blood Vessels (PMID 7721403)
- Propranolol inhibits the reaction [Saralasin results in decreased vasoconstriction], in Forearm, Blood Vessels (PMID 7721403)
- Propranolol promotes the reaction [Epinephrine results in increased vasoconstriction], in Fingers, Blood Vessels (PMID 6117377)
- Propranolol results in decreased vasoconstriction, in Cardiovascular System (PMID 200433)
- Propranolol results in decreased vasoconstriction, in Coronary Vessels (PMID 3110237)
- Propranolol results in decreased vasoconstriction, in Blood Vessels (PMID 3131874)
- Propranolol results in increased vasoconstriction, in Cardiovascular System (PMID 2425156)
- Propranolol results in increased vasoconstriction, in Heart (PMID 2759544)
- Propranolol results in increased vasoconstriction, in Blood Vessels (PMID 17608776, 3966396)
- Propranolol results in increased vasoconstriction, in Coronary Vessels (PMID 6133636)
- Propranolol affects vasodilation, in Blood Vessels (PMID 3021356)
- Propranolol inhibits the reaction [Epinephrine results in increased vasodilation], in Cardiovascular System (PMID 113217)
- Propranolol inhibits the reaction [Isoproterenol results in increased vasodilation], in Forearm, Blood Vessels (PMID 6849742)
- Propranolol inhibits the reaction [Isoproterenol results in increased vasodilation], in Fingers, Blood Vessels (PMID 6117377)
- Propranolol results in decreased vasodilation, in Forearm, Blood Vessels (PMID 6152280)
- Propranolol results in increased vasodilation, in Coronary Vessels (PMID 2551500)
